Organism: Leptospira biflexa serovar Patoc (strain Patoc 1 / ATCC 23582 / Paris)

Sub-pathway: L-methionine from S-methyl-5-thio-alpha-D-ribose 1-phosphate
Step 1 of 6: Methylthioribose-1-phosphate isomerase, gene mtnA (LEPBI_I2926), UniProt B0SNY3, EC 5.3.1.23
  5-(methylsulfanyl)-alpha-D-ribose 1-phosphate = 5-(methylsulfanyl)-D-ribulose 1-phosphate [RHEA:19989]
  Evidence for the pathway: by sequence model
Step 2 of 6: Methylthioribulose-1-phosphate dehydratase, gene mtnB (LEPBI_II0200), UniProt B0SU49, EC 4.2.1.109
  5-(methylsulfanyl)-D-ribulose 1-phosphate = 5-methylsulfanyl-2,3-dioxopentyl phosphate + H2O [RHEA:15549]
  Cofactors: Zn(2+)
  Function: Catalyzes the dehydration of methylthioribulose-1-phosphate (MTRu-1-P) into 2,3-diketo-5-methylthiopentyl-1-phosphate (DK-MTP-1-P).
  Evidence for the pathway: by sequence model
Step 3 of 6: Enolase-phosphatase E1, gene mtnC (LEPBI_I2960), UniProt B0SP16, EC 3.1.3.77
  5-methylsulfanyl-2,3-dioxopentyl phosphate + H2O = 1,2-dihydroxy-5-(methylsulfanyl)pent-1-en-3-one + phosphate [RHEA:21700]
  Cofactors: Mg(2+)
  Function: Bifunctional enzyme that catalyzes the enolization of 2,3-diketo-5-methylthiopentyl-1-phosphate (DK-MTP-1-P) into the intermediate 2-hydroxy-3-keto-5-methylthiopentenyl-1-phosphate (HK-MTPenyl-1-P), which is then dephosphorylated to form the acireductone 1,2-dihydroxy-3-keto-5-methylthiopentene (DHK-MTPene).
  Evidence for the pathway: by sequence model
Step 4 of 6: Enolase-phosphatase E1, gene mtnC (LEPBI_I2960), UniProt B0SP16, EC 3.1.3.77
  5-methylsulfanyl-2,3-dioxopentyl phosphate + H2O = 1,2-dihydroxy-5-(methylsulfanyl)pent-1-en-3-one + phosphate [RHEA:21700]
  Cofactors: Mg(2+)
  Evidence for the pathway: by sequence model
Step 5 of 6: Acireductone dioxygenase, gene mtnD (LEPBI_I1308), UniProt B0SP94, EC 1.13.11.54, 1.13.11.53
  1,2-dihydroxy-5-(methylsulfanyl)pent-1-en-3-one + O2 = 3-(methylsulfanyl)propanoate + CO + formate + 2 H(+) [RHEA:14161]
  1,2-dihydroxy-5-(methylsulfanyl)pent-1-en-3-one + O2 = 4-methylsulfanyl-2-oxobutanoate + formate + 2 H(+) [RHEA:24504]
  Cofactors: Fe(2+), Ni(2+)
  Evidence for the pathway: by sequence model

Pathway: L-methionine biosynthesis via salvage pathway (amino-acid biosynthesis) in Leptospira biflexa serovar Patoc (strain Patoc 1 / ATCC 23582 / Paris).
